Mitochondrial isocitrate dehydrogenase complex (NAD+)
Organism: Schizosaccharomyces pombe 972h-
Complex Portal accession: CPX-559
Also called: Isocitrate dehydrogenase (NAD+) holoenzyme; NAD-dependent isocitrate dehydrogenase; Isocitrate dehydrogenase holoenzyme; threo-Ds-isocitrate:NAD+ oxidoreductase (decarboxylating); IDH; beta-ketoglutaric-isocitric carboxylase; nicotinamide adenine dinucleotide isocitrate dehydrogenase; NAD isocitrate dehydrogenase; NAD isocitric dehydrogenase; NAD-linked isocitrate dehydrogenase; NAD-specific isocitrate dehydrogenase; isocitric acid dehydrogenase; isocitric dehydrogenase
Assembly: Heterooctamer

Tricarboxylic acid cycle enzyme which catalyzes the conversion of threo-Ds-isocitrate to alpha-ketoglutarate and carbon dioxide, important for regulatory control of mitochondrial energy metabolism. Allosterically regulated, activated by citrate and ADP, inhibited by ATP and NADH. Binds specifically and with high affinity to 5'-untranslated regions of yeast mitochondrial mRNAs.

Gene Ontology: mRNA binding (GO:0003729); mitochondrion (GO:0005739); isocitrate dehydrogenase (NAD+) activity (GO:0004449); isocitrate dehydrogenase complex (NAD+) (GO:0045242); tricarboxylic acid cycle (GO:0006099)

Components:
- divalent metal cation (CHEBI:60240), 8 copies
- idh1 (Isocitrate dehydrogenase [NAD] subunit 1, mitochondrial, UniProt O13696), 4 copies
- idh2 (Isocitrate dehydrogenase [NAD] subunit 2, mitochondrial, UniProt Q9USP8), 4 copies

EC: 1.1.1.41
Rhea reactions: RHEA:23632
Evidence: biological system reconstruction evidence based on orthology evidence used in manual assertion (ECO:0005544)